canx (ZFIN:ZDB-GENE-040426-2797)
GO-CAM causal activity model. Organism: Danio rerio.

Annotated activities:
- canx acts causally upstream of or within posterior lateral line development [PMID 23873374]